phosphopantothenoylcysteine decarboxylase
EC 4.1.1.36
Class: Lyases > Carbon-carbon lyases > Carboxy-lyases
Systematic name: N-[(R)-4'-phosphopantothenoyl]-L-cysteine carboxy-lyase (pantotheine-4'-phosphate-forming)
Also called: 4-phosphopantotheoylcysteine decarboxylase; 4-phosphopantothenoyl-L-cysteine decarboxylase; PPC-decarboxylase; N-[(R)-4'-phosphopantothenoyl]-L-cysteine carboxy-lyase

## Reaction
- N-[(R)-4'-phosphopantothenoyl]-L-cysteine = pantotheine 4'-phosphate + CO2

## Reactions in KEGG
- (R)-4'-Phosphopantothenoyl-L-cysteine <=> Pantetheine 4'-phosphate + CO2 (R03269)

## Substrates
- N-[(R)-4'-phosphopantothenoyl]-L-cysteine

## Products
- pantotheine 4'-phosphate; CO2

## Pathways
- Pantothenate and CoA biosynthesis (map00770)
- Metabolic pathways (map01100)

## Orthologs
- phosphopantothenoylcysteine decarboxylase / phosphopantothenate---cysteine ligase (coaBC, dfp, K13038): E. coli dfp
- phosphopantothenoylcysteine decarboxylase (PPCDC, coaC, K01598): human PPCDC; budding yeast CAB3; Arabidopsis ATHAL3B, HAL3A

## History
- EC 4.1.1.36 created 1965

## References
- Brown and G.M. Requirement of cytidine triphosphate for the biosynthesis of phosphopantetheine. J Am Chem Soc 80:3161 (1958)
- BROWN GM. The metabolism of pantothenic acid. J Biol Chem 234:370-8 (1959) PMID:13630913
